sintGEM: Longevity regulating pathway - multiple species
Organism: Sungouiella intermedia
4 reactions and 6 genes.

1. adenylate cyclase, EC 4.6.1.1
   ATP -> 3',5'-cyclic AMP + diphosphate  (cytoplasm)
   Genes: YJL005W [Seq_4515]

2. catalase, EC 1.11.1.6
   2 hydrogen peroxide -> 2 H2O + oxygen  (peroxisome)
   Genes: YDR256C [Seq_5520]
   Evidence: PMID 9931255

3. NAD nucleosidase nuclear, EC 3.5.1.-
   H2O + NAD -> ADP-ribose + H+ + nicotinamide  (nucleus)
   Genes: YDL042C [Seq_1021] or YOR025W [Seq_4130] or YPL015C [Seq_2083]
   Evidence: PMID 17482543

4. nicotinamidase, EC 3.5.1.19
   H2O + nicotinamide -> ammonium + nicotinate  (cytoplasm)
   Genes: YGL037C [Seq_934]

Genes: YJL005W, YDR256C, YDL042C, YOR025W, YPL015C, YGL037C